1,5-anhydro-D-glucitol:NADP oxidoreductase
KEGG reaction R05682

Equation
1,5-Anhydro-D-glucitol + NADP+ <=> 1,5-Anhydro-D-fructose + NADPH + H+

Compounds
  NADPH (C00005, C21H30N7O17P3)
  NADP+ (C00006, C21H29N7O17P3)
  H+ (C00080, H)
  1,5-Anhydro-D-fructose (C06485, C6H10O5)
  1,5-Anhydro-D-glucitol (C07326, C6H12O5)

Substrate-product pairs
  NADPH / NADP+ (RC00001)
  1,5-Anhydro-D-fructose / 1,5-Anhydro-D-glucitol (RC00154)

Enzymes
  1,5-anhydro-D-fructose reductase (EC 1.1.1.263)

Cross-references
  RHEA: 20668
